Drug: Fursultiamine (JAN/INN)
KEGG drug D03319
Also called: Aliaron F (TN)

Properties:
- Formula: C17H26N4O3S2
- Exact mass: 398.1446
- Mol weight: 398.55

Efficacy:
- Supplement (vitamin B1)

Classification:
- Therapeutic category of drugs in Japan > 3  Agents affecting metabolism > 31  Vitamins > 312  Vitamin B1 preparations > 3122  Vitamin B1 derivatives
- Classification of Japanese OTC drugs > Nourishing tonics and health supplements > 35 Vitamin B1 based drugs
- Classification of Japanese OTC drugs > Nourishing tonics and health supplements > 42 Vitamin B1B6B12 based drugs
- Risk category of Japanese OTC drugs > Third-class OTC drugs > Inorganic and organic chemicals > Fursultiamine

Comment:
- Vitamin B1 derivative
- Therapeutic category: 3122
- Product: D03319<JP>

Cross-references:
- CAS: 804-30-8
- PubChem: 17397469
- LigandBox: D03319
- J-GLOBAL: J852D
